# Serine/threonine-protein kinase VRK1 (gene VRK1, UniProt Q99986, HMDBP01270, locus 14q32); also called Vaccinia-related kinase 1

Organism: Homo sapiens
Type: enzyme
EC: 2.7.11.1
Location: Nucleus
General function: Involved in protein kinase activity
Specific function: Serine/threonine kinase that phosphorylates 'Thr-18' of p53/TP53 and may thereby prevent the interaction between p53/TP53 and MDM2
Domains: Pkinase (PF00069)

## Associated metabolites
Adenosine triphosphate; ADP

## Gene Ontology
Function: protein serine/threonine kinase activity; binding; protein kinase activity; purine nucleoside binding; catalytic activity; nucleoside binding; adenyl nucleotide binding; adenyl ribonucleotide binding; atp binding; kinase activity; transferase activity; transferase activity, transferring phosphorus-containing groups
Process: protein amino acid phosphorylation; cellular metabolic process; metabolic process; phosphate metabolic process; phosphorylation; phosphorus metabolic process

## References
PMID 15489334, PMID 9344656, PMID 10951572, PMID 11883897, PMID 19646678